Pathway figure: Bile acid synthesis and metabolism
Paper: Bile acids and sphingosine-1-phosphate receptor 2 in hepatic lipid metabolism. Eric Kwong, et al. Acta Pharm Sin B. 2015 Mar;5(2):151-157. PMC4629213, F1
Text mining of the figure suggests these Homo sapiens genes: CYP27A1, CYP7A1, CYP7B1, CYP8B1

Caption: Bile acid synthesis and metabolism. Two major pathways are involved in bile acid synthesis. The neutral (or classic) pathway is controlled by CYP7A1 in the endoplasmic reticulum. The acidic (or alternative) pathway is initiated by sterol CYP27A1 in mitochondria. CYP8B1 is required to synthesize CA. Oxysterol 7α-hydroxylase (CYP7B1) is involved in the formation of CDCA in the acidic pathway. The neutral pathway is also able to form CDCA by CYP27A1. Primary bile acids are metabolized by gut bacteria to form the secondary bile acids, DCA and LCA.
